# SLC27A2
Organism: Homo sapiens
Identifier: O14975
Protein name: Long-chain fatty acid transport protein 2

Regulation collected from pathway and interaction resources:
1. AR (Androgen receptor) regulates transcription of SLC27A2 [HTRIdb; PMID 20610535]

Intercellular roles and location: intracellular, plasma membrane, receptor, transmembrane, transporter